Reaction: alpha-D-glucose + NADP(+) = D-glucono-1,4-lactone + H(+) + NADPH
Mass and charge balanced.
Compounds:
- alpha-D-glucose (MNXM1105027; chebi:17925), C6H12O6, charge 0, SMILES OC[C@H]1O[C@H](O)[C@H](O)[C@@H](O)[C@@H]1O
- NADP(+) (MNXM5; chebi:58349), C21H25N7O17P3, charge -3, SMILES NC(=O)C1=CC=C[N+]([C@@H]2O[C@H](COP(=O)([O-])OP(=O)([O-])OC[C@H]3O[C@@H](N4C=NC5=C4N=CN=C5N)[C@H](OP(=O)([O-])[O-])[C@@H]3O)[C@@H](O)[C@H]2O)=C1
- D-glucono-1,4-lactone (MNXM11279; chebi:16165), C6H10O6, charge 0, SMILES O=C1O[C@H]([C@H](O)CO)[C@H](O)[C@H]1O
- H(+) (MNXM1; mnx:PROTON), H, charge 1, SMILES [H+]
- NADPH (MNXM738702; chebi:57783), C21H26N7O17P3, charge -4, SMILES NC(=O)C1=CN([C@@H]2O[C@H](COP(=O)([O-])OP(=O)([O-])OC[C@H]3O[C@@H](N4C=NC5=C4N=CN=C5N)[C@H](OP(=O)([O-])[O-])[C@@H]3O)[C@@H](O)[C@H]2O)C=CC1

The same reaction in each source database:
- ModelSEED: NADP + alpha-D-Glucose = NADPH + H+ + D-Glucono-1,4-lactone

Names: D-Glucose:NADP+ 1-oxidoreductase; R00301; glucose 1-dehydrogenase (NADP(+))
EC numbers: 1.1.1.119 (glucose 1-dehydrogenase (NADP(+)))
Source identifiers: ModelSEED rxn15026
MetaNetX MNXR191209
